Pathway figure: Endocrine Regulation on Bone by Thyroid
Paper: Endocrine Regulation on Bone by Thyroid. Siyuan Zhu, et al. Front Endocrinol (Lausanne). 2022;13:873820. PMC9020229, F1
Text mining of the figure suggests these Homo sapiens genes: IGF1R, IGF1, RUNX2, CPZ, WNT4, CTNNB1, IHH, BMP4, SMAD5, SMAD1, SMAD4
Text mining of the figure suggests these Mus musculus genes: Runx2, Cpz, Wnt4, Ctnnb1, Ihh, Bmp4, Smad5, Smad1, Smad4

Caption: TH-mediate regulation of chondrocyte proliferation and differentiation. THs promote the differentiation of chondrocyte via Wnt signaling pathway, BMP signaling pathways, and IGF-1 signaling pathway. Furthermore, the expression of Ihh in pre-hypertrophic and hypertrophic chondrocytes induces the expression of PTHrP, which promotes chondrocyte proliferation and inhibits chondrocyte maturation through a negative feedback loop, and the site of hypertrophic chondrocytes determines the length of the bone, therefore, THs regulate the length of long bone by Ihh-PTHrP signaling pathway. Furthermore, BMP can increase the expression of Ihh and abrogates the partial inhibition of the maturation effects of PTHrP to regulate chondrocyte proliferation and maturation, and the increased expression of Runx2 in mature and differentiated chondrocytes is beneficial for stimulating chondrocyte proliferation mediated by Ihh.
